Kinetic measurements of one enzymatic reaction
Candida tropicalis: acyl-CoA oxidase (EC 1.3.3.6), POX2 (P11356), POX4 (P06598), POX5 (P08790). Source: Acyl-CoA oxidase from Candida tropicalis (PMID 518611).
  - forward direction; cofactor FAD; rate law Michaelis-Menten; pH 7.4, 30 °C; Km(Myristoyl-CoA) 2.9e-05 M, concentration(unknown compound) 0.00125 to 0.0125 mg/ml, concentration(FAD) 1e-05 M, Vmax 0.0004767 mol s^-1 g^-1
  - forward direction; rate law Michaelis-Menten; pH 7.4, 30 °C; Km(Myristoyl-CoA) 2.35e-05 M, concentration(unknown compound) 0.00125 to 0.0125 mg/ml, Vmax 0.0005017 mol s^-1 g^-1
Rattus norvegicus: acyl-CoA oxidase (EC 1.3.3.6), Acox3 (Q63448). Source: Purification and Properties of Acyl-CoA Oxidase from Rat Liver (PMID 7400120).
  - forward direction; tissue liver; 30 °C; concentration(Myristoyl-CoA) 0 to 5e-05 M, Km(Myristoyl-CoA) 1.16e-05 M, Vmax 3.517e-05 katal g^-1

Reaction: O2 + Myristoyl-CoA <-> H2O2 + trans-Tetradec-2-enoyl-CoA (SABIO-RK)
MetaNetX Reaction: MNXR152837
Rhea Reaction: 40186 40185 40184 40183